4-{[(7R)-8-cyclopentyl-7-ethyl-5-methyl-6-oxo-5,6,7,8-tetrahydropteridin-2-yl]amino}-3-methoxy-N-(1-methylpiperidin-4-yl)benzamide
Type: chemical
Organism: Homo sapiens
Identifier: CHEBI:49868

Targets:
4-{[(7R)-8-cyclopentyl-7-ethyl-5-methyl-6-oxo-5,6,7,8-tetrahydropteridin-2-yl]amino}-3-methoxy-N-(1-methylpiperidin-4-yl)benzamide (chemical) down-regulates PLK1 by chemical inhibition. Other
4-{[(7R)-8-cyclopentyl-7-ethyl-5-methyl-6-oxo-5,6,7,8-tetrahydropteridin-2-yl]amino}-3-methoxy-N-(1-methylpiperidin-4-yl)benzamide (chemical) down-regulates the activity of PLK1 by chemical inhibition. PMID 22037378